Secondary metabolite biosynthesis in Chaetomium globosum (strain ATCC 6205 / CBS 148.51 / DSM 1962 / NBRC 6347 / NRRL 1970) (Soil fungus) (part 1 of 2)

Class: Secondary metabolite biosynthesis

Member: Possible spiroacetal forming enzyme ccdB, gene ccdB, UniProt Q2GPT7
  Function: Possible spiroacetal-forming enzyme; part of the gene cluster that mediates the biosynthesis of cochliodone A, a dimerized azaphilone (PubMed:40111931). Within the pathway, ccdB might be responsible for the formation of the spiroacetal group after the C10 reduction and C7 acetoxylation steps (PubMed:40111931). The pathway begins with the NR-PKS ccdL, the short-chain dehydrogenase ccdN, and the FAD-dependent monooxygenase ccdF that work in sequence to generate the pyranoquinone intermediate of the pathway. CcdL produces a benzaldehyde intermediate from the condensation of 5 malonyl-CoA units and one methylation, ccdN reduces the C11 carbonyl to an alcohol and ccdF completes the azaphilone core formation. The acetyltransferases ccdC, the acetate lyase ccdG and the trans-enoyl reductase ccdH then work in sequence to fully reduce the C10 position. CcdC is responsible for the acetylation of the C10/C11 alcohol formed earlier by ccdN and kept unmodified during the azaphilone core formation by ccdF, ccdG then performs the elimination of the C10 acetate group to generate the C9-C10 olefin, and ccdH eliminates the olefin to effect a full reduction of the polyketide backbone at C10. The O-acyltransferase ccdM is then responsible for the O-acetylation at C7 of the azaphilone core. CcdB might be responsible for the formation of the spiroacetal group. The remaining enzymes ccdO, ccdJ and ccdE catalyze the final steps of the biosynthesis of dimeric cochliodones. The enoyl reductase ccdO performs the reduction of the C1-C8a olefin to generate the enol necessary for dimerization, the multicopper oxidase ccdJ is responsible for the dimerization reaction that results in the formation of cochliodones from azaphilone monomers, and lastly, the FAD-dependent oxidase ccdE catalyzes the elimination of the enol to stabilize the compound for the generation of cochliodone A (Probable).
  Evidence for the pathway: experimental (PMID:40111931)
Member: Acetyltransferase ccdC, gene ccdC, UniProt Q2GPT6, EC 2.3.2.-
  Function: Acetyltransferase; part of the gene cluster that mediates the biosynthesis of cochliodone A, a dimerized azaphilone (PubMed:40111931). Within the pathway, ccdC takes part in the C10 reduction step and more specifically catalyzes the acetylation of the C10/C11 alcohol formed earlier by ccdN and kept unmodified during the azaphilone core formation by ccdF (PubMed:40111931). The pathway begins with the NR-PKS ccdL, the short-chain dehydrogenase ccdN, and the FAD-dependent monooxygenase ccdF that work in sequence to generate the pyranoquinone intermediate of the pathway. CcdL produces a benzaldehyde intermediate from the condensation of 5 malonyl-CoA units and one methylation, ccdN reduces the C11 carbonyl to an alcohol and ccdF completes the azaphilone core formation. The acetyltransferases ccdC, the acetate lyase ccdG and the trans-enoyl reductase ccdH then work in sequence to fully reduce the C10 position. CcdC is responsible for the acetylation of the C10/C11 alcohol formed earlier by ccdN and kept unmodified during the azaphilone core formation by ccdF, ccdG then performs the elimination of the C10 acetate group to generate the C9-C10 olefin, and ccdH eliminates the olefin to effect a full reduction of the polyketide backbone at C10. The O-acyltransferase ccdM is then responsible for the O-acetylation at C7 of the azaphilone core. CcdB might be responsible for the formation of the spiroacetal group. The remaining enzymes ccdO, ccdJ and ccdE catalyze the final steps of the biosynthesis of dimeric cochliodones. The enoyl reductase ccdO performs the reduction of the C1-C8a olefin to generate the enol necessary for dimerization, the multicopper oxidase ccdJ is responsible for the dimerization reaction that results in the formation of cochliodones from azaphilone monomers, and lastly, the FAD-dependent oxidase ccdE catalyzes the elimination of the enol to stabilize the compound for the generation of cochliodone A (Probable).
  Evidence for the pathway: experimental (PMID:40111931)
Member: FAD-linked oxidoreductase ccdE, gene ccdE, UniProt Q2GPT4, EC 1.1.1.-
  Cofactors: FAD
  Function: FAD-linked oxidoreductase; part of the gene cluster that mediates the biosynthesis of cochliodone A, a dimerized azaphilone (PubMed:40111931). Within the pathway, ccdE takes part in the final dimerization steps and more specifically catalyzes the elimination of the enol to stabilize the compound for the generation of cochliodone A (PubMed:40111931). The pathway begins with the NR-PKS ccdL, the short-chain dehydrogenase ccdN, and the FAD-dependent monooxygenase ccdF that work in sequence to generate the pyranoquinone intermediate of the pathway. CcdL produces a benzaldehyde intermediate from the condensation of 5 malonyl-CoA units and one methylation, ccdN reduces the C11 carbonyl to an alcohol and ccdF completes the azaphilone core formation. The acetyltransferases ccdC, the acetate lyase ccdG and the trans-enoyl reductase ccdH then work in sequence to fully reduce the C10 position. CcdC is responsible for the acetylation of the C10/C11 alcohol formed earlier by ccdN and kept unmodified during the azaphilone core formation by ccdF, ccdG then performs the elimination of the C10 acetate group to generate the C9-C10 olefin, and ccdH eliminates the olefin to effect a full reduction of the polyketide backbone at C10. The O-acyltransferase ccdM is then responsible for the O-acetylation at C7 of the azaphilone core. CcdB might be responsible for the formation of the spiroacetal group. The remaining enzymes ccdO, ccdJ and ccdE catalyze the final steps of the biosynthesis of dimeric cochliodones. The enoyl reductase ccdO performs the reduction of the C1-C8a olefin to generate the enol necessary for dimerization, the multicopper oxidase ccdJ is responsible for the dimerization reaction that results in the formation of cochliodones from azaphilone monomers, and lastly, the FAD-dependent oxidase ccdE catalyzes the elimination of the enol to stabilize the compound for the generation of cochliodone A (Probable).
  Evidence for the pathway: experimental (PMID:40111931)
Member: FAD-dependent monooxygenase ccdF, gene ccdF, UniProt Q2GPT3, EC 1.-.-.-
  Cofactors: FAD
  Location: Membrane; Single-pass membrane protein
  Function: FAD-dependent monooxygenase; part of the gene cluster that mediates the biosynthesis of cochliodone A, a dimerized azaphilone (PubMed:40111931). Within the pathway, ccdF takes part in the first steps that generate the pyranoquinone intermediate by completing the azaphilone core formation from the ccdN produced alcohol (PubMed:40111931). The pathway begins with the NR-PKS ccdL, the short-chain dehydrogenase ccdN, and the FAD-dependent monooxygenase ccdF that work in sequence to generate the pyranoquinone intermediate of the pathway. CcdL produces a benzaldehyde intermediate from the condensation of 5 malonyl-CoA units and one methylation, ccdN reduces the C11 carbonyl to an alcohol and ccdF completes the azaphilone core formation. The acetyltransferases ccdC, the acetate lyase ccdG and the trans-enoyl reductase ccdH then work in sequence to fully reduce the C10 position. CcdC is responsible for the acetylation of the C10/C11 alcohol formed earlier by ccdN and kept unmodified during the azaphilone core formation by ccdF, ccdG then performs the elimination of the C10 acetate group to generate the C9-C10 olefin, and ccdH eliminates the olefin to effect a full reduction of the polyketide backbone at C10. The O-acyltransferase ccdM is then responsible for the O-acetylation at C7 of the azaphilone core. CcdB might be responsible for the formation of the spiroacetal group. The remaining enzymes ccdO, ccdJ and ccdE catalyze the final steps of the biosynthesis of dimeric cochliodones. The enoyl reductase ccdO performs the reduction of the C1-C8a olefin to generate the enol necessary for dimerization, the multicopper oxidase ccdJ is responsible for the dimerization reaction that results in the formation of cochliodones from azaphilone monomers, and lastly, the FAD-dependent oxidase ccdE catalyzes the elimination of the enol to stabilize the compound for the generation of cochliodone A (Probable).
  Evidence for the pathway: experimental (PMID:40111931)
Member: Acetate lyase ccdG, gene ccdG, UniProt Q2GPT2, EC 4.-.-.-
  Function: Acetate lyase; part of the gene cluster that mediates the biosynthesis of cochliodone A, a dimerized azaphilone (PubMed:40111931). Within the pathway, ccdC takes part in the C10 reduction step and more specifically performs the elimination of the C10 acetate group to generate the C9-C10 olefin (PubMed:40111931). The pathway begins with the NR-PKS ccdL, the short-chain dehydrogenase ccdN, and the FAD-dependent monooxygenase ccdF that work in sequence to generate the pyranoquinone intermediate of the pathway. CcdL produces a benzaldehyde intermediate from the condensation of 5 malonyl-CoA units and one methylation, ccdN reduces the C11 carbonyl to an alcohol and ccdF completes the azaphilone core formation. The acetyltransferases ccdC, the acetate lyase ccdG and the trans-enoyl reductase ccdH then work in sequence to fully reduce the C10 position. CcdC is responsible for the acetylation of the C10/C11 alcohol formed earlier by ccdN and kept unmodified during the azaphilone core formation by ccdF, ccdG then performs the elimination of the C10 acetate group to generate the C9-C10 olefin, and ccdH eliminates the olefin to effect a full reduction of the polyketide backbone at C10. The O-acyltransferase ccdM is then responsible for the O-acetylation at C7 of the azaphilone core. CcdB might be responsible for the formation of the spiroacetal group. The remaining enzymes ccdO, ccdJ and ccdE catalyze the final steps of the biosynthesis of dimeric cochliodones. The enoyl reductase ccdO performs the reduction of the C1-C8a olefin to generate the enol necessary for dimerization, the multicopper oxidase ccdJ is responsible for the dimerization reaction that results in the formation of cochliodones from azaphilone monomers, and lastly, the FAD-dependent oxidase ccdE catalyzes the elimination of the enol to stabilize the compound for the generation of cochliodone A (Probable).
  Evidence for the pathway: experimental (PMID:40111931)
Member: Trans-enoyl reductase ccdH, gene ccdH, UniProt Q2GPT1, EC 1.-.-.-
  Function: Trans-enoyl reductase; part of the gene cluster that mediates the biosynthesis of cochliodone A, a dimerized azaphilone (PubMed:23941144, PubMed:40111931). Within the pathway, ccdH takes part in the C10 reduction step and more specifically eliminates the C9-C10 olefin to lead to a full reduction of the polyketide backbone at C10 (PubMed:40111931). The pathway begins with the NR-PKS ccdL, the short-chain dehydrogenase ccdN, and the FAD-dependent monooxygenase ccdF that work in sequence to generate the pyranoquinone intermediate of the pathway. CcdL produces a benzaldehyde intermediate from the condensation of 5 malonyl-CoA units and one methylation, ccdN reduces the C11 carbonyl to an alcohol and ccdF completes the azaphilone core formation. The acetyltransferases ccdC, the acetate lyase ccdG and the trans-enoyl reductase ccdH then work in sequence to fully reduce the C10 position. CcdC is responsible for the acetylation of the C10/C11 alcohol formed earlier by ccdN and kept unmodified during the azaphilone core formation by ccdF, ccdG then performs the elimination of the C10 acetate group to generate the C9-C10 olefin, and ccdH eliminates the olefin to effect a full reduction of the polyketide backbone at C10. The O-acyltransferase ccdM is then responsible for the O-acetylation at C7 of the azaphilone core. CcdB might be responsible for the formation of the spiroacetal group. The remaining enzymes ccdO, ccdJ and ccdE catalyze the final steps of the biosynthesis of dimeric cochliodones. The enoyl reductase ccdO performs the reduction of the C1-C8a olefin to generate the enol necessary for dimerization, the multicopper oxidase ccdJ is responsible for the dimerization reaction that results in the formation of cochliodones from azaphilone monomers, and lastly, the FAD-dependent oxidase ccdE catalyzes the elimination of the enol to stabilize the compound for the generation of cochliodone A (Probable).
  Evidence for the pathway: experimental (PMID:40111931)
Member: Multicopper oxidase ccdJ, gene ccdJ, UniProt Q2GPS9, EC 1.10.3.-
  Cofactors: Cu cation
  Function: Multicopper oxidase; part of the gene cluster that mediates the biosynthesis of cochliodone A, a dimerized azaphilone (PubMed:23941144, PubMed:40111931). Within the pathway, ccdJ takes part in the final dimerization steps and more specifically catalyzes the dimerization reaction that results in the formation of cochliodones from azaphilone monomers (PubMed:40111931). The pathway begins with the NR-PKS ccdL, the short-chain dehydrogenase ccdN, and the FAD-dependent monooxygenase ccdF that work in sequence to generate the pyranoquinone intermediate of the pathway. CcdL produces a benzaldehyde intermediate from the condensation of 5 malonyl-CoA units and one methylation, ccdN reduces the C11 carbonyl to an alcohol and ccdF completes the azaphilone core formation. The acetyltransferases ccdC, the acetate lyase ccdG and the trans-enoyl reductase ccdH then work in sequence to fully reduce the C10 position. CcdC is responsible for the acetylation of the C10/C11 alcohol formed earlier by ccdN and kept unmodified during the azaphilone core formation by ccdF, ccdG then performs the elimination of the C10 acetate group to generate the C9-C10 olefin, and ccdH eliminates the olefin to effect a full reduction of the polyketide backbone at C10. The O-acyltransferase ccdM is then responsible for the O-acetylation at C7 of the azaphilone core. CcdB might be responsible for the formation of the spiroacetal group. The remaining enzymes ccdO, ccdJ and ccdE catalyze the final steps of the biosynthesis of dimeric cochliodones. The enoyl reductase ccdO performs the reduction of the C1-C8a olefin to generate the enol necessary for dimerization, the multicopper oxidase ccdJ is responsible for the dimerization reaction that results in the formation of cochliodones from azaphilone monomers, and lastly, the FAD-dependent oxidase ccdE catalyzes the elimination of the enol to stabilize the compound for the generation of cochliodone A (Probable).
  Evidence for the pathway: experimental (PMID:40111931)
Member: Non-reducing polyketide synthase ccdL, gene ccdL, UniProt Q2GPS7, EC 2.3.1.-
  Cofactors: pantetheine 4'-phosphate
  Function: Non-reducing polyketide synthase; part of the gene cluster that mediates the biosynthesis of cochliodone A, a dimerized azaphilone (PubMed:23941144, PubMed:40111931). Within the pathway, ccdL catalyzes the formation of the partially reduced carbon skeleton (PubMed:40111931). When expressed in S.cerevisiae, ccdL is capable of accepting acetyl-CoA as a starting unit and adding four malonyl-CoA units for biosynthesizing 6-methylorsellinic acid in the absence of other biosynthetic enzymes coded within the gene cluster. As it is expected to generate an aldehyde-containing product, it is possible that the aldehyde was accidentally oxidized to a carboxylic acid by some yeast oxidoreductase (PubMed:22447505). Within the native context, however, ccdL also extends the starter unit with four malonyl-CoA units but accepts either heptanoyl-CoA or 5-hydroxyheptanoyl-CoA, not acetyl-CoA, as its starting unit. Lastly, the nascent chain is released by its terminal reductase domain as a cyclized aldehyde (PubMed:23941144). The pathway begins with the NR-PKS ccdL, the short-chain dehydrogenase ccdN, and the FAD-dependent monooxygenase ccdF that work in sequence to generate the pyranoquinone intermediate of the pathway. CcdL produces a benzaldehyde intermediate from the condensation of 5 malonyl-CoA units and one methylation, ccdN reduces the C11 carbonyl to an alcohol and ccdF completes the azaphilone core formation. The acetyltransferases ccdC, the acetate lyase ccdG and the trans-enoyl reductase ccdH then work in sequence to fully reduce the C10 position. CcdC is responsible for the acetylation of the C10/C11 alcohol formed earlier by ccdN and kept unmodified during the azaphilone core formation by ccdF, ccdG then performs the elimination of the C10 acetate group to generate the C9-C10 olefin, and ccdH eliminates the olefin to effect a full reduction of the polyketide backbone at C10. The O-acyltransferase ccdM is then responsible for the O-acetylation at C7 of the azaphilone core. CcdB might be responsible for the formation of the spiroacetal group. The remaining enzymes ccdO, ccdJ and ccdE catalyze the final steps of the biosynthesis of dimeric cochliodones. The enoyl reductase ccdO performs the reduction of the C1-C8a olefin to generate the enol necessary for dimerization, the multicopper oxidase ccdJ is responsible for the dimerization reaction that results in the formation of cochliodones from azaphilone monomers, and lastly, the FAD-dependent oxidase ccdE catalyzes the elimination of the enol to stabilize the compound for the generation of cochliodone A (Probable).
  Evidence for the pathway: experimental (PMID:23941144, PMID:40111931)
Member: O-acyltransferase ccdM, gene ccdM, UniProt Q2GPS6, EC 2.3.1.-
  Function: O-acyltransferase; part of the gene cluster that mediates the biosynthesis of cochliodone A, a dimerized azaphilone (PubMed:23941144, PubMed:40111931). Within the pathway, ccdM catalyzes the O-acetylation at C7 of the azaphilone core after the C10 reduction performed by ccdC, ccdG and ccDH (PubMed:40111931). The pathway begins with the NR-PKS ccdL, the short-chain dehydrogenase ccdN, and the FAD-dependent monooxygenase ccdF that work in sequence to generate the pyranoquinone intermediate of the pathway. CcdL produces a benzaldehyde intermediate from the condensation of 5 malonyl-CoA units and one methylation, ccdN reduces the C11 carbonyl to an alcohol and ccdF completes the azaphilone core formation. The acetyltransferases ccdC, the acetate lyase ccdG and the trans-enoyl reductase ccdH then work in sequence to fully reduce the C10 position. CcdC is responsible for the acetylation of the C10/C11 alcohol formed earlier by ccdN and kept unmodified during the azaphilone core formation by ccdF, ccdG then performs the elimination of the C10 acetate group to generate the C9-C10 olefin, and ccdH eliminates the olefin to effect a full reduction of the polyketide backbone at C10. The O-acyltransferase ccdM is then responsible for the O-acetylation at C7 of the azaphilone core. CcdB might be responsible for the formation of the spiroacetal group. The remaining enzymes ccdO, ccdJ and ccdE catalyze the final steps of the biosynthesis of dimeric cochliodones. The enoyl reductase ccdO performs the reduction of the C1-C8a olefin to generate the enol necessary for dimerization, the multicopper oxidase ccdJ is responsible for the dimerization reaction that results in the formation of cochliodones from azaphilone monomers, and lastly, the FAD-dependent oxidase ccdE catalyzes the elimination of the enol to stabilize the compound for the generation of cochliodone A (Probable).
  Evidence for the pathway: experimental (PMID:40111931)
